A KEGG ortholog group

Pathways
  Hippo signaling pathway (map04390)
  Hippo signaling pathway - multiple species (map04392)
  Cadherin signaling (map04519)

This ortholog is WW domain-containing transcription regulator protein 1.
KEGG ortholog K16820
Symbol: WWTR1, TAZ

Genes in model organisms
  Homo sapiens (human): WWTR1
  Mus musculus (house mouse): Wwtr1
  Rattus norvegicus (rat): Wwtr1
  Danio rerio (zebrafish): wwtr1

References
  Kanai F et al. TAZ: a novel transcriptional co-activator regulated by interactions with 14-3-3 and PDZ domain proteins. EMBO J 19:6778-91 (2000) doi:10.1093/emboj/19.24.6778
